EC 4.2.1.105: 2-hydroxyisoflavanone dehydratase (BRENDA)
Reaction: 2,4',5,7-tetrahydroxyisoflavanone = genistein + H2O
Class: Lyases > Carbon-oxygen lyases > Hydro-lyases
Synonyms: 2,7,4'-trihydroxyisoflavanone dehydratase, 2-hydroxyisoflavanone dehydratase, GmHID, HID, HIDH, hydroxyisoflavanone dehydratase
KEGG pathways: Biosynthesis of secondary metabolites; Isoflavonoid biosynthesis
MetaCyc pathways: formononetin biosynthesis; isoflavonoid biosynthesis I; isoflavonoid biosynthesis II; superpathway of pterocarpan biosynthesis (via daidzein)

Protein:
- Pueraria montana var. lobata, Glycine max [Hakamatsuka 1998, Shimamura 2007]
- gene IIDH, a gene homologue of 2-hydroxyisoflavanone dehydratase, HIDH2; Glycine max, Glycine max Williams 82 [Livingstone 2011]
- model legume Lotus japonicus (Regel) K. Larsen, hairy root cultures of Lotus japonicus B-129, control plants and transformed plants overexpressing 2-hydroxyisoflavanone dehydratase of Glycine max; Lotus japonicus [Shimamura 2007]
- 2-HID (E9M5G1); Pueraria montana var. lobata [Wang 2022]
- HIDH (Q5NUF3) (L. cv. Corsoy); Glycine max [Suita 2009]
- HIDH (Q5NUF3) (expressed in Escherichia coli); Glycine max [Akashi 2005]
- HIDM (Q5NUF4) (expressed in Escherichia coli); Glycyrrhiza echinata [Akashi 2005]

Reaction and mechanism:
- 2,4',7-trihydroxyisoflavanone = daidzein + H2O ((1)); Pueraria montana var. lobata [Hakamatsuka 1998]

Natural substrates and products:
- 2-hydroxyisoflavanone dehydratase is a critical determinant of isoflavone productivity in hairy root cultures of Lotus japonicus; Glycine max [Shimamura 2007]

Substrates and products:
- 2,5,7,4'-tetrahydroxyisoflavanone -> ? (flavonoid metabolism in hairy root cultures of Lotus japonicus, control plants and plants overexpressing 2-hydroxyisoflavanone; product: accumulation of daidzein and genistein in overexpressors indicating that 2-hydroxyisoflavanone dehydratase is a critical determinant of isoflavone productivity, production of coumestrol in control plants and in plants overexpressing 2-hydroxyisoflavanone dehydratase, production of isoliquiritigenin and liquiritigenin in overexpressors of 2-hydroxyisoflavanone); Lotus japonicus [Shimamura 2007]
- 2,5,7,4'-tetrahydroxyisoflavanone -> genistein + H2O; Glycine max [Akashi 2005]
- 2,5,7,4'-tetrahydroxyisoflavanone -> genistein + H2O (activity is 0.5% of the activity with 2,7-dihydroxy-4'-methoxyisoflavanone); Glycyrrhiza echinata [Akashi 2005]
- 2,7,4'-trihydroxyisoflavanone -> daidzein + H2O; Pueraria montana var. lobata [Hakamatsuka 1998]
- 2,7,4'-trihydroxyisoflavanone -> daidzein + H2O (activity is 0.5% of the activity with 2,7-dihydroxy-4'-methoxyisoflavanone); Glycyrrhiza echinata [Akashi 2005]
- 2,7,4'-trihydroxyisoflavanone -> daidzein + H2O (activity is 40% of the activity with 2,5,7,4'-tetrahydroxyisoflavanone); Glycine max [Akashi 2005]
- 2,7-dihydroxy-4'-methoxyisoflavanone -> formononetin + H2O; Glycyrrhiza echinata [Akashi 2005]
- 2,7-dihydroxy-4'-methoxyisoflavanone -> formononetin + H2O (activity is 15% of the activity with 2,5,7,4'-tetrahydroxyisoflavanone); Glycine max [Akashi 2005]
- p-nitrophenyl butyrate -> ? (activity is 0.6% of the activity with 2,5,7,4'-tetrahydroxyisoflavanone); Glycine max [Akashi 2005]

Cofactors:
- no cofactor required; Pueraria montana var. lobata [Hakamatsuka 1998]

Activators (+):
- up-regulated by treatment with GSH; Lotus japonicus [Shimamura 2007]
- 8-Br-cGMP (expression of the gene of HIDH is dramatically stimulated by 8-Br-cGMP); Glycine max [Suita 2009]
- NO (stimulation of expression); Glycine max [Suita 2009]

Inhibitors (-):
- 2,3-butadione (0.1 mM, complete inhibition); Pueraria montana var. lobata [Hakamatsuka 1998]
- diethyldicarbonate (0.5 mM, 69% inhibition); Pueraria montana var. lobata [Hakamatsuka 1998]
- iodoacetamide (50 mM, 56% inhibition); Pueraria montana var. lobata [Hakamatsuka 1998]
- iodoacetic acid (50 mM, 43% inhibition); Pueraria montana var. lobata [Hakamatsuka 1998]
- NEM (1.0 mM, 71% inhibition); Pueraria montana var. lobata [Hakamatsuka 1998]
- PCMB (0.01 mM, 91% inhibition); Pueraria montana var. lobata [Hakamatsuka 1998]

KM:
- 0.029 mM for 2,7-dihydroxy-4'-methoxyisoflavanone (pH 7.5, 30°C); Glycine max [Akashi 2005]
- 0.058 mM for 2,7-dihydroxy-4'-methoxyisoflavanone (pH 7.5, 30°C); Glycyrrhiza echinata [Akashi 2005]
- 0.114 mM for 2,7,4'-trihydroxyisoflavanone (pH 7.5, 30°C); Glycine max [Akashi 2005]
- 0.17 mM for 2,5,7,4'-tetrahydroxyisoflavanone (pH 7.5, 30°C); Glycine max [Akashi 2005]
- 0.21 mM for 2,7,4'-trihydroxyisoflavanone (pH 7.5, 30°C); Glycyrrhiza echinata [Akashi 2005]
- 0.304 mM for 2,5,7,4'-tetrahydroxyisoflavanone (pH 7.5, 30°C); Glycyrrhiza echinata [Akashi 2005]
- 7 mM for 2,7,4'-trihydroxyisoflavanone; Pueraria montana var. lobata [Hakamatsuka 1998]

kcat:
- 0.12 s-1 for 2,7,4'-trihydroxyisoflavanone (pH 7.5, 30°C); Glycyrrhiza echinata [Akashi 2005]
- 0.19 s-1 for 2,5,7,4'-tetrahydroxyisoflavanone (pH 7.5, 30°C); Glycyrrhiza echinata [Akashi 2005]
- 1.6 s-1 for 2,7-dihydroxy-4'-methoxyisoflavanone (pH 7.5, 30°C); Glycine max [Akashi 2005]
- 18.1 s-1 for 2,5,7,4'-tetrahydroxyisoflavanone (pH 7.5, 30°C); Glycine max [Akashi 2005]
- 5.3 s-1 for 2,7,4'-trihydroxyisoflavanone (pH 7.5, 30°C); Glycine max [Akashi 2005]
- 9.8 s-1 for 2,7-dihydroxy-4'-methoxyisoflavanone (pH 7.5, 30°C); Glycyrrhiza echinata [Akashi 2005]

Specific activity:
- flavonoid production tested using GSH-treated compared with water-treated and non-treated hairy roots regarding activities of endogenous and overexpressed 2-hydroxyisoflavanone dehydratase, flavonoids obtained from 30-day old hairy roots of different genotypes and analyzed by HPLC; Lotus japonicus [Shimamura 2007]
- 3.408 µmol/min/mg; Pueraria montana var. lobata [Hakamatsuka 1998]

Localisation:
- microsome; Pueraria montana var. lobata [Hakamatsuka 1998]

Source tissue:
- quantitative real-time RT-PCR tissue expression analysis, overview; Glycine max [Livingstone 2011]
- cell culture; Pueraria montana var. lobata [Hakamatsuka 1998]
- cotyledon (from seedling); Glycine max [Livingstone 2011]
- epicotyl (from seedling); Glycine max [Livingstone 2011]
- flower; Glycine max [Livingstone 2011]
- hypocotyl (from seedling); Glycine max [Livingstone 2011]
- leaf (unifoliate, from seedling); Glycine max [Livingstone 2011]
- node (unifoliate and cotyledonary , from seedling); Glycine max [Livingstone 2011]
- pod (exocarp, mesocarp and endocarp); Glycine max [Livingstone 2011]
- root (from seedling); Glycine max [Livingstone 2011]
- root (hairy root cultures of Lotus japonicus B-129); Lotus japonicus [Shimamura 2007]
- seed; Glycine max [Livingstone 2011]
- shoot tip (from seedling); Glycine max [Livingstone 2011]

Variants:
- transformed plants overexpressing 2-hydroxyisoflavanone dehydratase, studies on regulatory mechanism of isoflavonoid biosynthesis; Lotus japonicus [Shimamura 2007]
- D269A (n carboxylesterase activity and 3% dehydration activity as compared to wild-type enzyme); Pueraria montana var. lobata [Wang 2022]
- E89A (23% carboxylesterase activity as compared to wild-type enzyme and no dehydration activity); Pueraria montana var. lobata [Wang 2022]
- E89Q (50 % carboxylesterase activity as compared to wild-type enzyme and nodehydration activity); Pueraria montana var. lobata [Wang 2022]
- H301A (no carboxylesterase activity and no dehydration activity); Pueraria montana var. lobata [Wang 2022]
- S169A (52% carboxylesterase activity as compared to wild-type enzyme and no dehydration activity); Pueraria montana var. lobata [Wang 2022]
- T168A (3% carboxylesterase activity and 1% dehydration activity as compared to wild-type enzyme); Pueraria montana var. lobata [Wang 2022]

Subunits:
- monomer (1 * 38000, SDS-PAGE); Pueraria montana var. lobata [Hakamatsuka 1998]

Molecular weight:
- 35000 Da (gel filtration); Pueraria montana var. lobata [Hakamatsuka 1998]
- 38000 Da (1 * 38000, SDS-PAGE); Pueraria montana var. lobata [Hakamatsuka 1998]

pH optimum:
- 6.8; Pueraria montana var. lobata [Hakamatsuka 1998]

pH range:
- 6-7.9 (half-maximal activity at pH 6.0 and pH 7.9 in potassium phosphate buffer); Pueraria montana var. lobata [Hakamatsuka 1998]

pI:
- 4.9 (isoelectric focusing, pH gradient 4-6.5); Pueraria montana var. lobata [Hakamatsuka 1998]

Crystal structure:
- hanging drops by the vapor diffusion method, the structure reveals a unique cytochrome P450 conformation and heme and substrate binding mode that facilitate the coupled aryl-ring migration and hydroxylation reactions; Pueraria montana var. lobata [Wang 2022]

Cloning:
- expressed in Escherichia coli, Agrobacterium rhizogenes strain ATCC15834 used as recipient of the expression vectors, overexpression of heterologous cDNA of 2-hydroxyisoflavanone dehydratase of Glycine maximus yields nine overexpressor lines, overexpressors show poor elongation and branching of root hairs if compared to control plants; Lotus japonicus [Shimamura 2007]
- expression in Escherichia coli; Pueraria montana var. lobata [Wang 2022]
- introduction of soybean HID into the hairy roots of a model legume Lotus japonicus; Glycine max [Shimamura 2007]

Application:
- agriculture (regulation of isoflavonoid biosynthesis); Lotus japonicus [Shimamura 2007]

Names used:
- 2,7,4'-trihydroxyisoflavanone dehydratase; Pueraria montana var. lobata [Hakamatsuka 1998]
- 2-HID; Pueraria montana var. lobata [Wang 2022]
- 2-hydroxyisoflavanone dehydratase; Lotus japonicus, Glycine max [Shimamura 2007, Suita 2009]
- GmHID; Glycine max [Shimamura 2007]
- HID; Lotus japonicus [Shimamura 2007]
- HIDH; Glycine max [Suita 2009]
- HIDH (gene name, a gene homologue of 2-hydroxyisoflavanone dehydratase, HIDH2); Glycine max [Livingstone 2011]
- hydroxyisoflavanone dehydratase; Glycine max [Livingstone 2011]

References:
[Hakamatsuka 1998] Hakamatsuka, T.; Mori, K.; Ishida, S.; Ebizuka, Y.; Sankawa, U. Purification of 2-hydroxyisoflavanone dehydratase from the cell cultures of Pueraria lobata (1998), Phytochemistry, 49, 497-505.
[Akashi 2005] Akashi, T.; Aoki, T.; Ayabe, S. Molecular and biochemical characterization of 2-hydroxyisoflavanone dehydratase. Involvement of carboxylesterase-like proteins in leguminous isoflavone biosynthesis (2005), Plant Physiol., 137, 882-891.
[Shimamura 2007] Shimamura, M.; Akashi, T.; Sakurai, N.; Suzuki, H.; Saito, K.; Shibata, D.; Ayabe, S.; Aoki, T. 2-Hydroxyisoflavanone dehydratase is a critical determinant of isoflavone productivity in hairy root cultures of Lotus japonicus (2007), Plant Cell Physiol., 48, 1652-1657.
[Suita 2009] Suita, K.; Kiryu, T.; Sawada, M.; Mitsui, M.; Nakagawa, M.; Kanamaru, K.; Yamagata, H. Cyclic GMP acts as a common regulator for the transcriptional activation of the flavonoid biosynthetic pathway in soybean (2009), Planta, 229, 403-413.
[Livingstone 2011] Livingstone, J.M.; Zolotarov, Y.; Stroemvik, M.V. Transcripts of soybean isoflavone 7-O-glucosyltransferase and hydroxyisoflavanone dehydratase gene homologues are at least as abundant as transcripts of their well known counterparts (2011), Plant Physiol. Biochem., 49, 1071-1075.
[Wang 2022] Wang, X.; Pan, H.; Sagurthi, S.; Paris, V.; Zhuo, C.; Dixon, R.A. The protein conformational basis of isoflavone biosynthesis (2022), Commun. Biol., 5, 1249.